Target: DMRTB1
Organism: Homo sapiens
Identifier: Q96MA1
Protein name: Doublesex- and mab-3-related transcription factor B1

Regulation collected from pathway and interaction resources:
- TRIM28 (Transcription intermediary factor 1-beta) regulates transcription of DMRTB1 [PAZAR; PMID 17542650]
- Binding partners, no direction known: EWSR1 [HPRD, SPIKE; PMID 16189514, 16713569]; EYA2 [HPRD, SPIKE; PMID 16189514, 16713569]; IL16 [HPRD, InnateDB, SPIKE; PMID 16189514, 16713569]; NCKIPSD [HPRD, SPIKE; PMID 16189514, 16713569]; NIF3L1 [HPRD, SPIKE; PMID 16189514, 16713569]; PRMT2 [HPRD, SPIKE; PMID 16189514, 16713569]; RBFOX2 [HINT, HPRD, SPIKE; PMID 30217970, 34133714, 16189514, 16713569]; SORBS3 [HPRD, SPIKE; PMID 16189514]; VASP [HPRD, SPIKE; PMID 16189514, 16713569]

Intercellular roles and location: intracellular